Acsf3: innate immunity interactions
Curated in InnateDB. Organism: Mus musculus.

- Tal1 interacts with Acsf3 (physical association; Acsf3 dna). chromatin immunoprecipitation assay, hematopoietic progenitor cell, hematopoietic cell line, PMID 19346495